Phospholipid metabolism in Staphylococcus aureus (strain Newman)

Class: Lipid metabolism

Member: Phosphate acyltransferase, gene plsX (NWMN_1139), UniProt A6QGC9, EC 2.3.1.274
  a fatty acyl-[ACP] + phosphate = an acyl phosphate + holo-[ACP] [RHEA:42292]
  Location: Cytoplasm
  Evidence for the pathway: by sequence model
Member: Glycerol-3-phosphate acyltransferase, gene plsY (NWMN_1266), UniProt A6QGQ6, EC 2.3.1.275
  an acyl phosphate + sn-glycerol 3-phosphate = a 1-acyl-sn-glycero-3-phosphate + phosphate [RHEA:34075]
  Location: Cell membrane; Multi-pass membrane protein
  Function: Catalyzes the transfer of an acyl group from acyl-phosphate (acyl-PO(4)) to glycerol-3-phosphate (G3P) to form lysophosphatidic acid (LPA). This enzyme utilizes acyl-phosphate as fatty acyl donor, but not acyl-CoA or acyl-ACP.
  Evidence for the pathway: by sequence model
